Adaptation of endothelial cells to inflammatory stimuli and hypoxia
Endothelium—role in regulation of coagulation and inflammation. Victor W. M. van Hinsbergh. Semin Immunopathol. 2012 Jan;34(1):93-106. PMC3233666, F1

Adaptation of endothelial cells to inflammatory stimuli and hypoxia. Upper part, the classical (canonical) NFκB pathway is activated by various mediators and their receptors and involves liberation of the NFκB (p65/p50) after phosphorylation and degradation of IκBα, -β, and -ε (indicated as IκBα). In addition, lymphotoxin and CD40 ligand can further influence endothelial activation probably via the non-canonical NFκB pathway or part of it. Further details are given in the text. Lower part, left, the two prolines of the α-subunits of HIF-1 and HIF-2 are hydroxylated by proline hydoxylase-2 (PHD-2), which requires oxygen (O2), after which they bind do von Hippel–Lindau (VHL) protein and are degraded in the proteasome. The lack of oxygen (lower part, right) causes rescue of the α-subunits of HIF-1 and HIF-2, which—after nuclear entry—each dimerize with HIF1β and activate numerous genes. The endothelial response varies with that of many other cells as both HIF1 and HIF2 become active, while most tissue cells express only HIF1 subunits. Hypoxia can also induce unfolded protein stress, which via activation of IRE1 and subsequent steps can activate IKK and subsequently NFκB. Abbreviations: NOX NADPH oxidase; other abbreviations are given in the text

Candidate Homo sapiens genes, from OCR of the figure and alias matching: TRAF3, TLR4, VCAM1, ICAM1, RELB, VHL, HIF1A, CXCR4
